MNXR172962: reaction in the MetaNetX namespace

Reaction: UDP + Unknown = UDP-alpha-D-glucuronate + (S)-rosmarinic acid
Not balanced or not checked.

The same reaction in each source database:
- SABIO-RK 15194: UDPglucuronate + Rosmarinate = Unknown + UDP
